BioModels BIOMD0000000527: Kaiser2014 - Salmonella persistence after ciprofloxacin treatment

Organism: Mus musculus; Salmonella enterica subsp. enterica serovar Typhimurium str. DT104
Publication: PMID 24558351
Annotated as: GO:0046677, DOID:0050338

Kaiser2014 - Salmonella persistence after ciprofloxacin treatment
The model describes the bacterial tolerance to antibiotics. Using a mouse model for Salmonella diarrhea, the authors have found that bacterial persistence occurs in the presence of the antibiotic ciprofloxacin because Salmonella can exist in two different states. One, the fast-growing population that spreads in the host's tissues and the other, slow-growing "persister" population that hide out inside dendritic cells of the host's immune system and cannot be attacked by the antibiotics. However, this can be killed by adding agents that directly stimulate the host's immune defense.
This model is described in the article:
Cecum lymph node dendritic cells harbor slow-growing bacteria phenotypically tolerant to antibiotic treatment.
Kaiser P, Regoes RR, Dolowschiak T, Wotzka SY, Lengefeld J, Slack E, Grant AJ, Ackermann M, Hardt WD.
PLoS Biol. 2014 Feb 18;12(2):e1001793.
Abstract:
In vivo, antibiotics are often much less efficient than ex vivo and relapses can occur. The reasons for poor in vivo activity are still not completely understood. We have studied the fluoroquinolone antibiotic ciprofloxacin in an animal model for complicated Salmonellosis. High-dose ciprofloxacin treatment efficiently reduced pathogen loads in feces and most organs. However, the cecum draining lymph node (cLN), the gut tissue, and the spleen retained surviving bacteria. In cLN, approximately 10%-20% of the bacteria remained viable. These phenotypically tolerant bacteria lodged mostly within CD103⁺CX₃CR1⁻CD11c⁺ dendritic cells, remained genetically susceptible to ciprofloxacin, were sufficient to reinitiate infection after the end of the therapy, and displayed an extremely slow growth rate, as shown by mathematical analysis of infections with mixed inocula and segregative plasmid experiments. The slow growth was sufficient to explain recalcitrance to antibiotics treatment. Therefore, slow-growing antibiotic-tolerant bacteria lodged within dendritic cells can explain poor in vivo antibiotic activity and relapse. Administration of LPS or CpG, known elicitors of innate immune defense, reduced the loads of tolerant bacteria. Thus, manipulating innate immunity may augment the in vivo activity of antibiotics.

Compartments: Lymph node (size 1) BTO:0000784

Species
- L: initial 0

Rules and equations
- d(L)/dt = {mu1 + (r1 - c1) * L if time >= 0 and time <= t1; mu3 + (r3 - c3) * L if time > t1 and time <= t3; mu5 + (r5 - c5) * L if time > t3 and time <= t5; mu10 + (r10 - c10) * L if time > t5 and time <= t10}

Parameters
mu1 = 297.79 per day; r1 = 2.81952 per day; c1 = 0 per day; t1 = 1 day; mu3 = 0 per day; r3 = 4.5867 per day; c3 = 5.0429 per day; t3 = 3 day; mu5 = 0 per day; r5 = 1.8813 per day; c5 = 2.49774 per day; t5 = 5 day
mu10 = 0 per day; r10 = 0.375776 per day; c10 = 2.43e-07 per day; t10 = 10 day